Pathway figure: PM2.5, component cause of severe metabolically abnormal obesity: An in silico, observational and analytical study
Paper: PM2.5, component cause of severe metabolically abnormal obesity: An in silico, observational and analytical study. Sagrario Lobato, et al. Heliyon. 2024 Apr 15;10(7):e28936. PMC11004224, F7
Possible Homo sapiens genes, matched automatically to the figure's text: TLR4, IFNG, VHL, EPO, TF, PDK1, GAPDH, ALDOA, LDHA

Caption: KEGG network diagram of the HIF-1 signaling pathwayWhite boxes: biological pathway maps. Green boxes: genes or genetic products. Circles: molecules. Solid line arrows: direct relationship or molecular interaction. Dashed line arrows: indirect relationship or unknown reaction. Perpendicular lines: repression. +p: phosphorylation. +u: ubiquitination. Green boxes + arrows + circles + arrows = gene expression relationship. In red are the proteins encoded by the FAT-PM2.5-DN signature in this pathway. (For interpretation of the references to colour in this figure legend, the reader is referred to the Web version of this article.)
